MNXR187982: CrtZ

Reaction: all-trans-zeaxanthin (MNXM1364630) + 2 Oxidized-ferredoxins (MNXM588581) + H2O (WATER) = 2 H(+) (MNXM1) + 2 Reduced-ferredoxins (MNXM681091) + beta-cryptoxanthin (MNXM729605) + O2 (MNXM735438)
Mass and charge balanced.
Compounds:
- all-trans-zeaxanthin (MNXM1364630; chebi:27547), C40H56O2, charge 0, SMILES CC1=C(/C=C/C(C)=C/C=C/C(C)=C/C=C/C=C(C)/C=C/C=C(C)/C=C/C2=C(C)C[C@@H](O)CC2(C)C)C(C)(C)C[C@H](O)C1
- Oxidized-ferredoxins (MNXM588581; seedM:cpd27757), Fe2S2*8, charge 6, SMILES [*][*][Fe+3]1([*][*])S[Fe+3]([*][*])([*][*])S1
- H2O (WATER; mnx:WATER), H2O, charge 0, SMILES [H]O[H]
- H(+) (MNXM1; mnx:PROTON), H, charge 1, SMILES [H+]
- Reduced-ferredoxins (MNXM681091; seedM:cpd28082), Fe2S2*8, charge 5, SMILES [*][*][Fe+2]1([*][*])S[Fe+3]([*][*])([*][*])S1
- beta-cryptoxanthin (MNXM729605; chebi:10362), C40H56O, charge 0, SMILES CC1=C(/C=C/C(C)=C/C=C/C(C)=C/C=C/C=C(C)/C=C/C=C(C)/C=C/C2=C(C)C[C@@H](O)CC2(C)C)C(C)(C)CCC1
- O2 (MNXM735438; chebi:15379), O2, charge 0, SMILES O=O

The same reaction in each source database:
- ModelSEED rxn48405 (CrtZ): O2 + 2 H+ + beta-Cryptoxanthin + 2 Reduced-ferredoxins = H2O + Zeaxanthin + 2 Oxidized-ferredoxins
